Left side:
- 4alpha-carboxy-5alpha-cholest-8-ene-3beta-ol [3β-hydroxy-5α-cholest-8-ene-4α-carboxylate]: CHEBI:87055; formula C28H45O3, charge -1; SMILES CC(C)CCC[C@@H](C)[C@H]1CC[C@H]2C3=C(CC[C@]12C)[C@@]1(C)CC[C@H](O)[C@@H](C(=O)[O-])[C@@H]1CC3
- NAD(+) [NAD(1−)]: CHEBI:57540; formula C21H26N7O14P2, charge -1; SMILES NC(=O)c1ccc[n+]([C@@H]2O[C@H](COP(=O)([O-])OP(=O)([O-])OC[C@H]3O[C@@H](n4cnc5c(N)ncnc54)[C@H](O)[C@@H]3O)[C@@H](O)[C@H]2O)c1
Right side:
- 5alpha-cholest-8-en-3-one [5α-cholest-8-en-3-one]: CHEBI:87056; formula C27H44O, charge 0; SMILES CC(C)CCC[C@@H](C)[C@H]1CC[C@H]2C3=C(CC[C@]12C)[C@@]1(C)CCC(=O)C[C@@H]1CC3
- CO2 [carbon dioxide]: CHEBI:16526; formula CO2, charge 0; SMILES O=C=O
- NADH [NADH(2−)]: CHEBI:57945; formula C21H27N7O14P2, charge -2; SMILES NC(=O)C1=CN([C@@H]2O[C@H](COP(=O)([O-])OP(=O)([O-])OC[C@H]3O[C@@H](n4cnc5c(N)ncnc54)[C@H](O)[C@@H]3O)[C@@H](O)[C@H]2O)C=CC1
Reaction SMILES (left to right): [H][C@@]12CC[C@]([H])([C@H](C)CCCC(C)C)[C@@]1(C)CC/C1=C\2CC[C@@]2([H])[C@H](C(=O)[O-])[C@@H](O)CC[C@]12C.NC(=O)C1=CC=C[N+]([C@@H]2O[C@H](COP(=O)([O-])OP(=O)([O-])OC[C@H]3O[C@@H](N4C=NC5=C4N=CN=C5N)[C@H](O)[C@@H]3O)[C@@H](O)[C@H]2O)=C1>>[H][C@@]12CC/C3=C(/CC[C@@]4(C)[C@@]3([H])CC[C@]4([H])[C@H](C)CCCC(C)C)[C@@]1(C)CCC(=O)C2.O=C=O.NC(=O)C1=CN([C@@H]2O[C@H](COP(=O)([O-])OP(=O)([O-])OC[C@H]3O[C@@H](N4C=NC5=C4N=CN=C5N)[C@H](O)[C@@H]3O)[C@@H](O)[C@H]2O)C=CC1
Status: approved, chemically balanced.

Enzymes curated in Swiss-Prot (4 proteins, 4 organisms):
- Mus musculus (Mouse): Nsdhl, Sterol-4-alpha-carboxylate 3-dehydrogenase, decarboxylating (Q9R1J0; physiological direction left-to-right; experimental; PMID:14567972)
- Bos taurus (Bovine): NSDHL, Sterol-4-alpha-carboxylate 3-dehydrogenase, decarboxylating (Q3ZBE9; physiological direction left-to-right; by similarity)
- Homo sapiens (Human): NSDHL, Sterol-4-alpha-carboxylate 3-dehydrogenase, decarboxylating (Q15738; physiological direction left-to-right; by similarity)
- Rattus norvegicus (Rat): Nsdhl, Sterol-4-alpha-carboxylate 3-dehydrogenase, decarboxylating (Q5PPL3; physiological direction left-to-right; by similarity)

Literature: PMID:10369263, PMID:4394229, PMID:4401584

These participants make up RHEA:47172: 4alpha-carboxy-5alpha-cholest-8-ene-3beta-ol + NAD(+) = 5alpha-cholest-8-en-3-one + CO2 + NADH
